Reactions and enzymes of one metabolic pathway
- camphor 5-monooxygenase (EC 1.14.15.1): (+)-camphor + reduced putidaredoxin + O2 = (+)-exo-5-hydroxycamphor + oxidized putidaredoxin + H2O
   note: Oxidized putidaredoxin is re-reduced by NADH. (ec. 1.18.1.5); natural substrates, generic
   ids: KEGG R03818; MetaCyc R541-RXN; BRENDA BR33651
- 2,5-diketocamphane 1,2-monooxygenase (EC 1.14.14.108); 3,6-diketocamphane 1,2-monooxygenase (EC 1.14.14.155): (+)-bornane-2,5-dione + FMNH2 + O2 = (+)-5-oxo-1,2-campholide + FMN + H2O
   note: natural substrates
   ids: KEGG R04102; MetaCyc R543-RXN,RXN-13043; BRENDA BR40408,BR52467,BS363697
- 5-exo-hydroxycamphor dehydrogenase (EC 1.1.1.327): 5-exo-hydroxycamphor + NAD+ = bornane-2,5-dione + NADH + H+
   note: natural substrates
   ids: MetaCyc R542-RXN; BRENDA BR50091
-  (EC SPONTANEOUS); spontaneous reaction (EC 0.0.0.0): (+)-5-oxo-1,2-campholide = [(1R)-2,2,3-trimethyl-5-oxocyclopent-3-enyl]acetate + H+
   note: natural substrates
   ids: MetaCyc R544-RXN,RXN-13044; BRENDA BR53095
- (2,2,3-trimethyl-5-oxocyclopent-3-enyl)acetyl-CoA synthase (EC 6.2.1.38): [(1R)-2,2,3-trimethyl-5-oxocyclopent-3-enyl]acetate + ATP + CoA = AMP + diphosphate + [(1R)-2,2,3-trimethyl-5-oxocyclopent-3-enyl]acetyl-CoA
   note: natural substrates
   ids: MetaCyc R545-RXN; BRENDA BR50130
- (2,2,3-trimethyl-5-oxocyclopent-3-enyl)acetyl-CoA 1,5-monooxygenase (EC 1.14.13.160): [(1R)-2,2,3-trimethyl-5-oxocyclopent-3-enyl]acetyl-CoA + O2 + NADPH + H+ = [(2R)-3,3,4-trimethyl-6-oxo-3,6-dihydro-1H-pyran-2-yl]acetyl-CoA + NADP+ + H2O
   note: natural substrates
   ids: MetaCyc R546-RXN; BRENDA BR50108
- no enzyme assigned; spontaneous reaction (EC 0.0.0.0): [(2R)-3,3,4-trimethyl-6-oxo-3,6-dihydro-1H-pyran-2-yl]acetyl-CoA = DELTA2,5-3,4,4-trimethylpimeloyl-CoA + H+
   note: natural substrates
   ids: MetaCyc R547-RXN; BRENDA BR53096
Gene names in square brackets are Swiss-Prot proteins with that EC number.

Pathway: camphor degradation (BRENDA pathway; reactions matched in BKMS-react)